dihydroorotate dehydrogenase (quinone)
Rhea reaction RHEA:30187 (part 2 of 2)

Enzyme classification: EC 1.3.5.2, dihydroorotate dehydrogenase (quinone)
Equation: (S)-dihydroorotate + a quinone = orotate + a quinol
Left side:
- (S)-dihydroorotate: CHEBI:30864; formula C5H5N2O4, charge -1; SMILES O=C1C[C@@H](C(=O)[O-])NC(=O)N1
- a quinone [1,4-benzoquinones]: CHEBI:132124; formula C6O2R4, charge 0; SMILES [1*]C1=C([2*])C(=O)C([3*])=C([4*])C1=O
Right side:
- orotate: CHEBI:30839; formula C5H3N2O4, charge -1; SMILES O=C([O-])c1cc(=O)[nH]c(=O)[nH]1
- a quinol [hydroquinones]: CHEBI:24646; formula C6H2O2R4, charge 0; SMILES [1*]c1c([2*])c(O)c([3*])c([4*])c1O
Reaction SMILES (left to right): O=C1C[C@@H](C(=O)[O-])NC(=O)N1.[1*]C1=C([2*])C(=O)C([3*])=C([4*])C1=O>>O=C1C=C(C(=O)[O-])NC(=O)N1.[1*]C1=C(O)C([4*])=C([3*])C(O)=C1[2*]
Status: approved, chemically balanced.
Gene Ontology function: GO:0106430 dihydroorotate dehydrogenase (quinone) activity
Cross-references: EcoCyc DIHYDROOROTATE-DEHYDROGENASE-RXN; MetaCyc DIHYDROOROTATE-DEHYDROGENASE-RXN; KEGG R01868
Specific form of: (S)-dihydroorotate + A = orotate + AH2 (RHEA:18073)
General form of 2 reaction(s):
- (S)-dihydroorotate + a ubiquinone = orotate + a ubiquinol (RHEA:28691)
- (S)-dihydroorotate + a menaquinone = orotate + a menaquinol (RHEA:29195)

- Methylibium petroleiphilum (strain ATCC BAA-1232 / LMG 22953 / PM1): pyrD, Dihydroorotate dehydrogenase (quinone) (A2SHQ5; by sequence model)
- Methylobacillus flagellatus (strain ATCC 51484 / DSM 6875 / VKM B-1610 / KT): pyrD, Dihydroorotate dehydrogenase (quinone) (Q1H411; by sequence model)
- Methylobacterium nodulans (strain LMG 21967 / CNCM I-2342 / ORS 2060): pyrD, Dihydroorotate dehydrogenase (quinone) (B8ID11; by sequence model)
- Methylococcus capsulatus (strain ATCC 33009 / NCIMB 11132 / Bath): pyrD, Dihydroorotate dehydrogenase (quinone) (Q609J2; by sequence model)
- Methylorubrum extorquens (strain CM4 / NCIMB 13688) (Methylobacterium extorquens): pyrD, Dihydroorotate dehydrogenase (quinone) (B7KZJ5; by sequence model)
- Mus musculus (Mouse): Dhodh, Dihydroorotate dehydrogenase (quinone), mitochondrial (O35435; physiological direction left-to-right; by similarity)
- Mycobacterium bovis (strain ATCC BAA-935 / AF2122/97): pyrD, Dihydroorotate dehydrogenase (quinone) (P65909)
- Mycobacterium bovis (strain BCG / Pasteur 1173P2): pyrD, Dihydroorotate dehydrogenase (quinone) (A1KKI2; by sequence model)
- Mycobacterium bovis (strain BCG / Tokyo 172 / ATCC 35737 / TMC 1019): pyrD, Dihydroorotate dehydrogenase (quinone) (C1AQ55; by sequence model)
- Mycobacterium leprae (strain TN): pyrD, Dihydroorotate dehydrogenase (quinone) (P46727)
- Mycobacterium marinum (strain ATCC BAA-535 / M): pyrD, Dihydroorotate dehydrogenase (quinone) (B2HFZ1; by sequence model)
- Mycobacterium sp. (strain JLS): pyrD, Dihydroorotate dehydrogenase (quinone) (A3Q1C6; by sequence model)
- Mycobacterium sp. (strain KMS): pyrD, Dihydroorotate dehydrogenase (quinone) (A1UHW0; by sequence model)
- Mycobacterium sp. (strain MCS): pyrD, Dihydroorotate dehydrogenase (quinone) (Q1B765; by sequence model)
- Mycobacterium tuberculosis (strain ATCC 25177 / H37Ra): pyrD, Dihydroorotate dehydrogenase (quinone) (A5U4G5; by sequence model)
- Mycobacterium tuberculosis (strain ATCC 25618 / H37Rv): pyrD, Dihydroorotate dehydrogenase (quinone) (P9WHL1)
- Mycobacterium tuberculosis (strain CDC 1551 / Oshkosh): pyrD, Dihydroorotate dehydrogenase (quinone) (P9WHL0)
- Mycobacterium ulcerans (strain Agy99): pyrD, Dihydroorotate dehydrogenase (quinone) (A0PQW5; by sequence model)
- Mycobacteroides abscessus (strain ATCC 19977 / DSM 44196 / CCUG 20993 / CIP 104536 / JCM 13569 / NCTC 13031 / TMC 1543 / L948) (Mycobacterium abscessus): pyrD, Dihydroorotate dehydrogenase (quinone) (B1MPD4; by sequence model)
- Mycolicibacterium gilvum (strain PYR-GCK) (Mycobacterium gilvum (strain PYR-GCK)): pyrD, Dihydroorotate dehydrogenase (quinone) (A4TB97; by sequence model)
- Mycolicibacterium paratuberculosis (strain ATCC BAA-968 / K-10) (Mycobacterium paratuberculosis): pyrD, Dihydroorotate dehydrogenase (quinone) (Q73YS2; by sequence model)
- Mycolicibacterium smegmatis (strain ATCC 700084 / mc(2)155) (Mycobacterium smegmatis): pyrD, Dihydroorotate dehydrogenase (quinone) (A0QZY9; by sequence model)
- Mycolicibacterium vanbaalenii (strain DSM 7251 / JCM 13017 / BCRC 16820 / KCTC 9966 / NRRL B-24157 / PYR-1) (Mycobacterium vanbaalenii): pyrD, Dihydroorotate dehydrogenase (quinone) (A1TAT2; by sequence model)
- Myxococcus xanthus (strain DK1622): pyrD, Dihydroorotate dehydrogenase (quinone) (Q1D7Y6; by sequence model)
- Natronomonas pharaonis (strain ATCC 35678 / DSM 2160 / CIP 103997 / JCM 8858 / NBRC 14720 / NCIMB 2260 / Gabara) (Halobacterium pharaonis): pyrD, Dihydroorotate dehydrogenase (quinone) (Q3IU78; by sequence model)
- Nautilia profundicola (strain ATCC BAA-1463 / DSM 18972 / AmH): pyrD, Dihydroorotate dehydrogenase (quinone) (B9L9P6; by sequence model)
- Neisseria gonorrhoeae (strain ATCC 700825 / FA 1090): pyrD, Dihydroorotate dehydrogenase (quinone) (Q5F605; by sequence model)
- Neisseria meningitidis serogroup A / serotype 4A (strain DSM 15465 / Z2491): pyrD, Dihydroorotate dehydrogenase (quinone) (Q9JX66; by sequence model)
- Neisseria meningitidis serogroup B (strain ATCC BAA-335 / MC58): pyrD, Dihydroorotate dehydrogenase (quinone) (Q9K1D7; by sequence model)
- Neisseria meningitidis serogroup C (strain 053442): pyrD, Dihydroorotate dehydrogenase (quinone) (A9M3G1; by sequence model)
- Neisseria meningitidis serogroup C / serotype 2a (strain ATCC 700532 / DSM 15464 / FAM18): pyrD, Dihydroorotate dehydrogenase (quinone) (A1KRQ4; by sequence model)
- Nitratiruptor sp. (strain SB155-2): pyrD, Dihydroorotate dehydrogenase (quinone) (A6Q2V6; by sequence model)
- Nitrosomonas europaea (strain ATCC 19718 / CIP 103999 / KCTC 2705 / NBRC 14298): pyrD, Dihydroorotate dehydrogenase (quinone) (Q82ST3; by sequence model)
- Nitrosomonas eutropha (strain DSM 101675 / C91 / Nm57): pyrD, Dihydroorotate dehydrogenase (quinone) (Q0AIB4; by sequence model)
- Nitrosospira multiformis (strain ATCC 25196 / NCIMB 11849 / C 71): pyrD, Dihydroorotate dehydrogenase (quinone) (Q2Y5H8; by sequence model)
- Nocardia farcinica (strain IFM 10152): pyrD, Dihydroorotate dehydrogenase (quinone) (Q5YVM8; by sequence model)
- Nocardioides sp. (strain ATCC BAA-499 / JS614): pyrD, Dihydroorotate dehydrogenase (quinone) (A1SJF2; by sequence model)
- Nostoc punctiforme (strain ATCC 29133 / PCC 73102): pyrD, Dihydroorotate dehydrogenase (quinone) (B2IU79; by sequence model)
- Nostoc sp. (strain PCC 7120 / SAG 25.82 / UTEX 2576): pyrD, Dihydroorotate dehydrogenase (quinone) (Q8YPC6; by sequence model)
- Novosphingobium aromaticivorans (strain ATCC 700278 / DSM 12444 / CCUG 56034 / CIP 105152 / NBRC 16084 / F199): pyrD, Dihydroorotate dehydrogenase (quinone) (Q2GBY1; by sequence model)
- Oryza sativa subsp. japonica (Rice): PYRD, Dihydroorotate dehydrogenase (quinone), mitochondrial (Q7XKC8)
- Paraburkholderia phymatum (strain DSM 17167 / CIP 108236 / LMG 21445 / STM815) (Burkholderia phymatum): pyrD, Dihydroorotate dehydrogenase (quinone) (B2JKL9; by sequence model)
- Paraburkholderia xenovorans (strain LB400): pyrD, Dihydroorotate dehydrogenase (quinone) (Q13ZM3; by sequence model)
- Paracidovorax citrulli (strain AAC00-1) (Acidovorax citrulli): pyrD, Dihydroorotate dehydrogenase (quinone) (A1TPZ2; by sequence model)
- Parasynechococcus marenigrum (strain WH8102): pyrD, Dihydroorotate dehydrogenase (quinone) (Q7U3U2; by sequence model)
- Parvibaculum lavamentivorans (strain DS-1 / DSM 13023 / NCIMB 13966): pyrD, Dihydroorotate dehydrogenase (quinone) (A7HQ77; by sequence model)
- Pasteurella multocida (strain Pm70): pyrD, Dihydroorotate dehydrogenase (quinone) (P57858)
- Pectobacterium atrosepticum (strain SCRI 1043 / ATCC BAA-672) (Erwinia carotovora subsp. atroseptica): pyrD, Dihydroorotate dehydrogenase (quinone) (Q6D456; by sequence model)
- Pectobacterium carotovorum subsp. carotovorum (strain PC1): pyrD, Dihydroorotate dehydrogenase (quinone) (C6DFC0; by sequence model)
- Photobacterium profundum (strain SS9): pyrD, Dihydroorotate dehydrogenase (quinone) (Q6LRA2; by sequence model)
- Photorhabdus laumondii subsp. laumondii (strain DSM 15139 / CIP 105565 / TT01) (Photorhabdus luminescens subsp. laumondii): pyrD, Dihydroorotate dehydrogenase (quinone) (Q7N617; by sequence model)
- Plasmodium falciparum (isolate 3D7): PFF0160c, Dihydroorotate dehydrogenase (quinone), mitochondrial (Q08210)
- Polaromonas naphthalenivorans (strain CJ2): pyrD, Dihydroorotate dehydrogenase (quinone) (A1VQJ1; by sequence model)
- Polaromonas sp. (strain JS666 / ATCC BAA-500): pyrD, Dihydroorotate dehydrogenase (quinone) (Q129L9; by sequence model)
- Polynucleobacter asymbioticus (strain DSM 18221 / CIP 109841 / QLW-P1DMWA-1) (Polynucleobacter necessarius subsp. asymbioticus): pyrD, Dihydroorotate dehydrogenase (quinone) (A4SWU5; by sequence model)
- Polynucleobacter necessarius subsp. necessarius (strain STIR1): pyrD, Dihydroorotate dehydrogenase (quinone) (B1XV77; by sequence model)
- Pongo abelii (Sumatran orangutan) (Pongo pygmaeus abelii): DHODH, Dihydroorotate dehydrogenase (quinone), mitochondrial (Q5R6X6; physiological direction left-to-right; by similarity)
- Prochlorococcus marinus (strain MIT 9313): pyrD, Dihydroorotate dehydrogenase (quinone) (Q7V473; by sequence model)
- Proteus mirabilis (strain HI4320): pyrD, Dihydroorotate dehydrogenase (quinone) (B4EVC3; by sequence model)
- Pseudarthrobacter chlorophenolicus (strain ATCC 700700 / DSM 12829 / CIP 107037 / JCM 12360 / KCTC 9906 / NCIMB 13794 / A6) (Arthrobacter chlorophenolicus): pyrD, Dihydroorotate dehydrogenase (quinone) (B8H8Q4; by sequence model)
- Pseudoalteromonas atlantica (strain T6c / ATCC BAA-1087): pyrD, Dihydroorotate dehydrogenase (quinone) (Q15UB7; by sequence model)
- Pseudoalteromonas translucida (strain TAC 125): pyrD, Dihydroorotate dehydrogenase (quinone) (Q3IGZ1; by sequence model)
- Pseudomonas aeruginosa (strain ATCC 15692 / DSM 22644 / CIP 104116 / JCM 14847 / LMG 12228 / 1C / PRS 101 / PAO1): pyrD, Dihydroorotate dehydrogenase (quinone) (Q9HZF8; by sequence model)
- Pseudomonas aeruginosa (strain LESB58): pyrD, Dihydroorotate dehydrogenase (quinone) (B7UWL8; by sequence model)
- Pseudomonas aeruginosa (strain UCBPP-PA14): pyrD, Dihydroorotate dehydrogenase (quinone) (Q02PL5; by sequence model)
- Pseudomonas entomophila (strain DSM 28517 / CCUG 61470 / CECT 7985 / L48): pyrD, Dihydroorotate dehydrogenase (quinone) (Q1ICL4; by sequence model)
- Pseudomonas fluorescens (strain ATCC BAA-477 / NRRL B-23932 / Pf-5): pyrD, Dihydroorotate dehydrogenase (quinone) (Q4KFI7; by sequence model)
- Pseudomonas fluorescens (strain Pf0-1): pyrD, Dihydroorotate dehydrogenase (quinone) (Q3KFC7; by sequence model)
- Pseudomonas fluorescens (strain SBW25): pyrD, Dihydroorotate dehydrogenase (quinone) (C3K017; by sequence model)
- Pseudomonas paraeruginosa (strain DSM 24068 / PA7) (Pseudomonas aeruginosa (strain PA7)): pyrD, Dihydroorotate dehydrogenase (quinone) (A6V325; by sequence model)
- Pseudomonas putida (strain ATCC 47054 / DSM 6125 / CFBP 8728 / NCIMB 11950 / KT2440): pyrD, Dihydroorotate dehydrogenase (quinone) (Q88L40; by sequence model)
- Pseudomonas putida (strain GB-1): pyrD, Dihydroorotate dehydrogenase (quinone) (B0KG90; by sequence model)
- Pseudomonas putida (strain W619): pyrD, Dihydroorotate dehydrogenase (quinone) (B1J5B5; by sequence model)
- Pseudomonas savastanoi pv. phaseolicola (strain 1448A / Race 6) (Pseudomonas syringae pv. phaseolicola (strain 1448A / Race 6)): pyrD, Dihydroorotate dehydrogenase (quinone) (Q48JY0; by sequence model)
- Pseudomonas syringae pv. syringae (strain B728a): pyrD, Dihydroorotate dehydrogenase (quinone) (Q4ZUM3; by sequence model)
- Pseudomonas syringae pv. tomato (strain ATCC BAA-871 / DC3000): pyrD, Dihydroorotate dehydrogenase (quinone) (Q883P1; by sequence model)
- Psychrobacter arcticus (strain DSM 17307 / VKM B-2377 / 273-4): pyrD, Dihydroorotate dehydrogenase (quinone) (Q4FS74; by sequence model)
- Psychrobacter cryohalolentis (strain ATCC BAA-1226 / DSM 17306 / VKM B-2378 / K5): pyrD, Dihydroorotate dehydrogenase (quinone) (Q1QBS1; by sequence model)
- Psychrobacter sp. (strain PRwf-1): pyrD, Dihydroorotate dehydrogenase (quinone) (A5WDZ3; by sequence model)
- Psychromonas ingrahamii (strain DSM 17664 / CCUG 51855 / 37): pyrD, Dihydroorotate dehydrogenase (quinone) (A1SX25; by sequence model)
- Ralstonia nicotianae (strain ATCC BAA-1114 / GMI1000) (Ralstonia solanacearum): pyrD, Dihydroorotate dehydrogenase (quinone) (Q8XYY7; by sequence model)
- Rattus norvegicus (Rat): Dhodh, Dihydroorotate dehydrogenase (quinone), mitochondrial (Q63707; physiological direction left-to-right; by similarity)
- Rhizobium etli (strain ATCC 51251 / DSM 11541 / JCM 21823 / NBRC 15573 / CFN 42): pyrD, Dihydroorotate dehydrogenase (quinone) (Q2KCS8; by sequence model)
- Rhizobium etli (strain CIAT 652): pyrD, Dihydroorotate dehydrogenase (quinone) (B3PNN8; by sequence model)
- Rhizobium johnstonii (strain DSM 114642 / LMG 32736 / 3841) (Rhizobium leguminosarum bv. viciae): pyrD, Dihydroorotate dehydrogenase (quinone) (Q1MLT8; by sequence model)
- Rhizobium leguminosarum bv. trifolii (strain WSM2304): pyrD, Dihydroorotate dehydrogenase (quinone) (B5ZPH6; by sequence model)
- Rhizobium meliloti (strain 1021) (Ensifer meliloti) (Sinorhizobium meliloti): pyrD, Dihydroorotate dehydrogenase (quinone) (Q92S77; by sequence model)
- Rhizobium rhizogenes (strain K84 / ATCC BAA-868) (Agrobacterium radiobacter): pyrD, Dihydroorotate dehydrogenase (quinone) (B9J901; by sequence model)
- Rhodococcus erythropolis (strain PR4 / NBRC 100887): pyrD, Dihydroorotate dehydrogenase (quinone) (C0ZZY4; by sequence model)
- Rhodococcus opacus (strain B4): pyrD, Dihydroorotate dehydrogenase (quinone) (C1ASU1; by sequence model)
- Rhodopseudomonas palustris (strain ATCC BAA-98 / CGA009): pyrD, Dihydroorotate dehydrogenase (quinone) (Q6NBN1; by sequence model)
- Rhodopseudomonas palustris (strain BisA53): pyrD, Dihydroorotate dehydrogenase (quinone) (Q07TQ6; by sequence model)
- Rhodopseudomonas palustris (strain BisB5): pyrD, Dihydroorotate dehydrogenase (quinone) (Q13D13; by sequence model)
- Rhodopseudomonas palustris (strain HaA2): pyrD, Dihydroorotate dehydrogenase (quinone) (Q2IR55; by sequence model)
- Rhodopseudomonas palustris (strain TIE-1): pyrD, Dihydroorotate dehydrogenase (quinone) (B3QEE3; by sequence model)
- Rhodospirillum rubrum (strain ATCC 11170 / ATH 1.1.1 / DSM 467 / LMG 4362 / NCIMB 8255 / S1): pyrD, Dihydroorotate dehydrogenase (quinone) (Q2RX27; by sequence model)
- Rippkaea orientalis (strain PCC 8801 / RF-1) (Cyanothece sp. (strain PCC 8801)): pyrD, Dihydroorotate dehydrogenase (quinone) (B7JXU8; by sequence model)
- Roseiflexus castenholzii (strain DSM 13941 / HLO8): pyrD, Dihydroorotate dehydrogenase (quinone) (A7NLW9; by sequence model)
- Roseiflexus sp. (strain RS-1): pyrD, Dihydroorotate dehydrogenase (quinone) (A5UX75; by sequence model)
- Saccharophagus degradans (strain 2-40 / ATCC 43961 / DSM 17024): pyrD, Dihydroorotate dehydrogenase (quinone) (Q21JW9; by sequence model)
- Salinispora arenicola (strain CNS-205): pyrD, Dihydroorotate dehydrogenase (quinone) (A8LY18; by sequence model)
- Salinispora tropica (strain ATCC BAA-916 / DSM 44818 / JCM 13857 / NBRC 105044 / CNB-440): pyrD, Dihydroorotate dehydrogenase (quinone) (A4X619; by sequence model)
- Salmonella agona (strain SL483): pyrD, Dihydroorotate dehydrogenase (quinone) (B5F1U2; by sequence model)
- Salmonella arizonae (strain ATCC BAA-731 / CDC346-86 / RSK2980): pyrD, Dihydroorotate dehydrogenase (quinone) (A9MHU3; by sequence model)
- Salmonella choleraesuis (strain SC-B67): pyrD, Dihydroorotate dehydrogenase (quinone) (Q57QU4; by sequence model)
- Salmonella dublin (strain CT_02021853): pyrD, Dihydroorotate dehydrogenase (quinone) (B5FQY8; by sequence model)
- Salmonella enteritidis PT4 (strain P125109): pyrD, Dihydroorotate dehydrogenase (quinone) (B5QZE8; by sequence model)
- Salmonella gallinarum (strain 287/91 / NCTC 13346): pyrD, Dihydroorotate dehydrogenase (quinone) (B5R8M3; by sequence model)
- Salmonella heidelberg (strain SL476): pyrD, Dihydroorotate dehydrogenase (quinone) (B4TDY5; by sequence model)
- Salmonella newport (strain SL254): pyrD, Dihydroorotate dehydrogenase (quinone) (B4T1Y8; by sequence model)
- Salmonella paratyphi A (strain AKU_12601): pyrD, Dihydroorotate dehydrogenase (quinone) (B5BBM2; by sequence model)
- Salmonella paratyphi A (strain ATCC 9150 / SARB42): pyrD, Dihydroorotate dehydrogenase (quinone) (Q5PGE0; by sequence model)
- Salmonella paratyphi B (strain ATCC BAA-1250 / SPB7): pyrD, Dihydroorotate dehydrogenase (quinone) (A9N6Y4; by sequence model)
- Salmonella paratyphi C (strain RKS4594): pyrD, Dihydroorotate dehydrogenase (quinone) (C0PVS5; by sequence model)
- Salmonella schwarzengrund (strain CVM19633): pyrD, Dihydroorotate dehydrogenase (quinone) (B4TRW8; by sequence model)
- Salmonella typhi: pyrD, Dihydroorotate dehydrogenase (quinone) (Q8Z7S9; by sequence model)
- Salmonella typhimurium (strain LT2 / SGSC1412 / ATCC 700720): pyrD, Dihydroorotate dehydrogenase (quinone) (P25468)
- Schizosaccharomyces pombe (strain 972 / ATCC 24843) (Fission yeast): ura3, Dihydroorotate dehydrogenase (quinone), mitochondrial (P32747)
- Serratia proteamaculans (strain 568): pyrD, Dihydroorotate dehydrogenase (quinone) (A8GCK4; by sequence model)
- Shewanella amazonensis (strain ATCC BAA-1098 / SB2B): pyrD, Dihydroorotate dehydrogenase (quinone) (A1S5Z4; by sequence model)
- Shewanella baltica (strain OS155 / ATCC BAA-1091): pyrD, Dihydroorotate dehydrogenase (quinone) (A3D5B9; by sequence model)
- Shewanella baltica (strain OS185): pyrD, Dihydroorotate dehydrogenase (quinone) (A6WP30; by sequence model)
- Shewanella baltica (strain OS195): pyrD, Dihydroorotate dehydrogenase (quinone) (A9L4D0; by sequence model)
- Shewanella baltica (strain OS223): pyrD, Dihydroorotate dehydrogenase (quinone) (B8E984; by sequence model)
- Shewanella denitrificans (strain OS217 / ATCC BAA-1090 / DSM 15013): pyrD, Dihydroorotate dehydrogenase (quinone) (Q12NG2; by sequence model)
- Shewanella frigidimarina (strain NCIMB 400): pyrD, Dihydroorotate dehydrogenase (quinone) (Q081J9; by sequence model)
- Shewanella halifaxensis (strain HAW-EB4): pyrD, Dihydroorotate dehydrogenase (quinone) (B0TIY0; by sequence model)
- Shewanella loihica (strain ATCC BAA-1088 / PV-4): pyrD, Dihydroorotate dehydrogenase (quinone) (A3QDX8; by sequence model)
- Shewanella oneidensis (strain ATCC 700550 / JCM 31522 / CIP 106686 / LMG 19005 / NCIMB 14063 / MR-1): pyrD, Dihydroorotate dehydrogenase (quinone) (Q8EDZ8; by sequence model)
- Shewanella pealeana (strain ATCC 700345 / ANG-SQ1): pyrD, Dihydroorotate dehydrogenase (quinone) (A8H3X8; by sequence model)
- Shewanella piezotolerans (strain WP3 / JCM 13877): pyrD, Dihydroorotate dehydrogenase (quinone) (B8CPG0; by sequence model)
- Shewanella putrefaciens (strain CN-32 / ATCC BAA-453): pyrD, Dihydroorotate dehydrogenase (quinone) (A4Y7I2; by sequence model)
- Shewanella sediminis (strain HAW-EB3): pyrD, Dihydroorotate dehydrogenase (quinone) (A8FW61; by sequence model)
- Shewanella sp. (strain ANA-3): pyrD, Dihydroorotate dehydrogenase (quinone) (A0KW50; by sequence model)
- Shewanella sp. (strain MR-4): pyrD, Dihydroorotate dehydrogenase (quinone) (Q0HJL0; by sequence model)
- Shewanella sp. (strain MR-7): pyrD, Dihydroorotate dehydrogenase (quinone) (Q0HVV6; by sequence model)
- Shewanella sp. (strain W3-18-1): pyrD, Dihydroorotate dehydrogenase (quinone) (A1RJ06; by sequence model)
- Shewanella woodyi (strain ATCC 51908 / MS32): pyrD, Dihydroorotate dehydrogenase (quinone) (B1KDM8; by sequence model)
- Shigella boydii serotype 18 (strain CDC 3083-94 / BS512): pyrD, Dihydroorotate dehydrogenase (quinone) (B2TUD4; by sequence model)
- Shigella boydii serotype 4 (strain Sb227): pyrD, Dihydroorotate dehydrogenase (quinone) (Q31YK8; by sequence model)
- Shigella dysenteriae serotype 1 (strain Sd197): pyrD, Dihydroorotate dehydrogenase (quinone) (Q32HW1; by sequence model)
- Shigella flexneri: pyrD, Dihydroorotate dehydrogenase (quinone) (Q83RX6; by sequence model)
- Shigella flexneri serotype 5b (strain 8401): pyrD, Dihydroorotate dehydrogenase (quinone) (Q0T689; by sequence model)
- Shigella sonnei (strain Ss046): pyrD, Dihydroorotate dehydrogenase (quinone) (Q3Z3H6; by sequence model)
- Sinorhizobium fredii (strain NBRC 101917 / NGR234): pyrD, Dihydroorotate dehydrogenase (quinone) (C3MFT0; by sequence model)
- Sinorhizobium medicae (strain WSM419) (Ensifer medicae): pyrD, Dihydroorotate dehydrogenase (quinone) (A6U5U0; by sequence model)
- Sodalis glossinidius (strain morsitans): pyrD, Dihydroorotate dehydrogenase (quinone) (Q2NU82; by sequence model)
- Sphingopyxis alaskensis (strain DSM 13593 / LMG 18877 / RB2256) (Sphingomonas alaskensis): pyrD, Dihydroorotate dehydrogenase (quinone) (Q1GVC1; by sequence model)
- Stenotrophomonas maltophilia (strain K279a): pyrD, Dihydroorotate dehydrogenase (quinone) (B2FPI7; by sequence model)
- Stenotrophomonas maltophilia (strain R551-3): pyrD, Dihydroorotate dehydrogenase (quinone) (B4STK4; by sequence model)
- Streptomyces avermitilis (strain ATCC 31267 / DSM 46492 / JCM 5070 / NBRC 14893 / NCIMB 12804 / NRRL 8165 / MA-4680): pyrD, Dihydroorotate dehydrogenase (quinone) (Q827Q6; by sequence model)
- Streptomyces coelicolor (strain ATCC BAA-471 / A3(2) / M145): pyrD, Dihydroorotate dehydrogenase (quinone) (Q9KXR7; by sequence model)
- Streptomyces griseus subsp. griseus (strain JCM 4626 / CBS 651.72 / NBRC 13350 / KCC S-0626 / ISP 5235): pyrD, Dihydroorotate dehydrogenase (quinone) (B1W464; by sequence model)
- Stutzerimonas stutzeri (strain A1501) (Pseudomonas stutzeri): pyrD, Dihydroorotate dehydrogenase (quinone) (A4VM41; by sequence model)
- Sulfurimonas denitrificans (strain ATCC 33889 / DSM 1251) (Thiomicrospira denitrificans (strain ATCC 33889 / DSM 1251)): pyrD, Dihydroorotate dehydrogenase (quinone) (Q30R79; by sequence model)
- Sulfurovum sp. (strain NBC37-1): pyrD, Dihydroorotate dehydrogenase (quinone) (A6Q8G0; by sequence model)
- Synechococcus elongatus (strain ATCC 33912 / PCC 7942 / FACHB-805) (Anacystis nidulans R2): pyrD, Dihydroorotate dehydrogenase (quinone) (Q31RJ7; by sequence model)
- Synechococcus sp. (strain ATCC 27144 / PCC 6301 / SAUG 1402/1) (Anacystis nidulans): pyrD, Dihydroorotate dehydrogenase (quinone) (Q5N2Q8; by sequence model)
- Synechococcus sp. (strain JA-2-3B'a(2-13)) (Cyanobacteria bacterium Yellowstone B-Prime): pyrD, Dihydroorotate dehydrogenase (quinone) (Q2JJF3; by sequence model)
- Synechococcus sp. (strain JA-3-3Ab) (Cyanobacteria bacterium Yellowstone A-Prime): pyrD, Dihydroorotate dehydrogenase (quinone) (Q2JRL7; by sequence model)
- Synechocystis sp. (strain ATCC 27184 / PCC 6803 / Kazusa): pyrD, Dihydroorotate dehydrogenase (quinone) (P74782)
- Teredinibacter turnerae (strain ATCC 39867 / T7901): pyrD, Dihydroorotate dehydrogenase (quinone) (C5BKZ2; by sequence model)
- Thermobifida fusca (strain YX): pyrD, Dihydroorotate dehydrogenase (quinone) (Q47RF2; by sequence model)
- Thermosynechococcus vestitus (strain NIES-2133 / IAM M-273 / BP-1): pyrD, Dihydroorotate dehydrogenase (quinone) (Q8DLB7; by sequence model)
- Thermus thermophilus (strain ATCC 27634 / DSM 579 / HB8): pyrD, Dihydroorotate dehydrogenase (quinone) (Q5SK69; by sequence model)
- Thermus thermophilus (strain ATCC BAA-163 / DSM 7039 / HB27): pyrD, Dihydroorotate dehydrogenase (quinone) (Q72KU3; by sequence model)
- Thiobacillus denitrificans (strain ATCC 25259 / T1): pyrD, Dihydroorotate dehydrogenase (quinone) (Q3SL21; by sequence model)
- Trichodesmium erythraeum (strain IMS101): pyrD, Dihydroorotate dehydrogenase (quinone) (Q113R9; by sequence model)
- Trichormus variabilis (strain ATCC 29413 / PCC 7937) (Anabaena variabilis): pyrD, Dihydroorotate dehydrogenase (quinone) (Q3MDU0; by sequence model)
- Verminephrobacter eiseniae (strain EF01-2): pyrD, Dihydroorotate dehydrogenase (quinone) (A1WJ81; by sequence model)
- Vibrio atlanticus (strain LGP32) (Vibrio splendidus (strain Mel32)): pyrD, Dihydroorotate dehydrogenase (quinone) (B7VNK9; by sequence model)
- Vibrio campbellii (strain ATCC BAA-1116): pyrD, Dihydroorotate dehydrogenase (quinone) (A7N0L2; by sequence model)
- Vibrio cholerae serotype O1 (strain ATCC 39315 / El Tor Inaba N16961): pyrD, Dihydroorotate dehydrogenase (quinone) (Q9KRZ2; by sequence model)
- Vibrio cholerae serotype O1 (strain ATCC 39541 / Classical Ogawa 395 / O395): pyrD, Dihydroorotate dehydrogenase (quinone) (A5F839; by sequence model)
- Vibrio cholerae serotype O1 (strain M66-2): pyrD, Dihydroorotate dehydrogenase (quinone) (C3LMH4; by sequence model)
- Vibrio parahaemolyticus serotype O3:K6 (strain RIMD 2210633): pyrD, Dihydroorotate dehydrogenase (quinone) (Q87PB7; by sequence model)
- Vibrio vulnificus (strain CMCP6): pyrD, Dihydroorotate dehydrogenase (quinone) (Q8D9G5; by sequence model)
- Vibrio vulnificus (strain YJ016): pyrD, Dihydroorotate dehydrogenase (quinone) (Q7MKX3; by sequence model)
- Wigglesworthia glossinidia brevipalpis: pyrD, Dihydroorotate dehydrogenase (quinone) (Q8D370; by sequence model)
- Xanthobacter versatilis: pyrD, Dihydroorotate dehydrogenase (quinone) (A7IBC2; by sequence model)
- Xanthomonas campestris pv. campestris (strain 8004): pyrD, Dihydroorotate dehydrogenase (quinone) (Q4UTX5; by sequence model)
- Xanthomonas campestris pv. campestris (strain ATCC 33913 / DSM 3586 / NCPPB 528 / LMG 568 / P 25): pyrD, Dihydroorotate dehydrogenase (quinone) (Q8P9R0; by sequence model)
- Xanthomonas campestris pv. campestris (strain B100): pyrD, Dihydroorotate dehydrogenase (quinone) (B0RTS3; by sequence model)
- Xanthomonas citri pv. citri (strain 306): pyrD, Dihydroorotate dehydrogenase (quinone) (Q8PLJ2; by sequence model)
- Xanthomonas euvesicatoria pv. vesicatoria (strain 85-10) (Xanthomonas campestris pv. vesicatoria): pyrD, Dihydroorotate dehydrogenase (quinone) (Q3BUJ7; by sequence model)
- Xanthomonas oryzae pv. oryzae (strain KACC10331 / KXO85): pyrD, Dihydroorotate dehydrogenase (quinone) (Q5H0N0; by sequence model)
- Xanthomonas oryzae pv. oryzae (strain MAFF 311018): pyrD, Dihydroorotate dehydrogenase (quinone) (Q2P3M0; by sequence model)
- Xanthomonas oryzae pv. oryzae (strain PXO99A): pyrD, Dihydroorotate dehydrogenase (quinone) (B2SLB9; by sequence model)
- Xylella fastidiosa (strain 9a5c): pyrD, Dihydroorotate dehydrogenase (quinone) (Q9PAE7; by sequence model)
- Xylella fastidiosa (strain M12): pyrD, Dihydroorotate dehydrogenase (quinone) (B0U5I1; by sequence model)
- Xylella fastidiosa (strain M23): pyrD, Dihydroorotate dehydrogenase (quinone) (B2I9T5; by sequence model)
- Xylella fastidiosa (strain Temecula1 / ATCC 700964): pyrD, Dihydroorotate dehydrogenase (quinone) (Q87A77; by sequence model)
- Yersinia enterocolitica serotype O:8 / biotype 1B (strain NCTC 13174 / 8081): pyrD, Dihydroorotate dehydrogenase (quinone) (A1JMP8; by sequence model)
- Yersinia pestis: pyrD, Dihydroorotate dehydrogenase (quinone) (Q8ZG91; by sequence model)
- Yersinia pestis (strain Pestoides F): pyrD, Dihydroorotate dehydrogenase (quinone) (A4TMZ3; by sequence model)
- Yersinia pestis bv. Antiqua (strain Angola): pyrD, Dihydroorotate dehydrogenase (quinone) (A9R7L2; by sequence model)
- Yersinia pestis bv. Antiqua (strain Antiqua): pyrD, Dihydroorotate dehydrogenase (quinone) (Q1CA44; by sequence model)
- Yersinia pestis bv. Antiqua (strain Nepal516): pyrD, Dihydroorotate dehydrogenase (quinone) (Q1CGJ0; by sequence model)
- Yersinia pseudotuberculosis serotype I (strain IP32953): pyrD, Dihydroorotate dehydrogenase (quinone) (Q66CG4; by sequence model)
- Yersinia pseudotuberculosis serotype IB (strain PB1/+): pyrD, Dihydroorotate dehydrogenase (quinone) (B2JYR8; by sequence model)
- Yersinia pseudotuberculosis serotype O:1b (strain IP 31758): pyrD, Dihydroorotate dehydrogenase (quinone) (A7FJU2; by sequence model)
- Yersinia pseudotuberculosis serotype O:3 (strain YPIII): pyrD, Dihydroorotate dehydrogenase (quinone) (B1JQS0; by sequence model)

Literature: PMID:216313, PMID:11080587, PMID:17154530, PMID:3733756, PMID:9693067, PMID:10074342
